hsa-miR-548n
Homo sapiens, miRTarBase

Content: experimentally tested microRNA to target interactions; genes are those of the organism named

Weak evidence from HITS-CLIP, PMID 19536157 (3):
- TOGARAM2 (TOG array regulator of axonemal microtubules 2)
- PPP1R3F (protein phosphatase 1 regulatory subunit 3F)
- ZMAT1 (zinc finger matrin-type 1)

Weak evidence from HITS-CLIP, PMID 21572407 (5):
- APOL4 (apolipoprotein L4)
- CRIPT (CXXC repeat containing interactor of PDZ3 domain)
- MRPS30 (mitochondrial ribosomal protein S30)
- PDE12 (phosphodiesterase 12)
- TARDBP (TAR DNA binding protein)

Weak evidence from HITS-CLIP, PMID 23313552 (12):
ACAD8, AQP3, CD300LG, EIF5A2, HERPUD2, ITGB8, NRIP1, P4HB, PACRGL, PTDSS2, SPRING1, THAP6

Weak evidence from HITS-CLIP, PMID 23706177 (1):
- BLOC1S3 (biogenesis of lysosomal organelles complex 1 subunit 3)

Weak evidence from HITS-CLIP, PMID 23824327 (16):
- ARL4C (ARF like GTPase 4C)
- ASCC1 (activating signal cointegrator 1 complex subunit 1)
- ATXN3 (ataxin 3)
- BMPR1A (bone morphogenetic protein receptor type 1A)
- CDK6 (cyclin dependent kinase 6)
- CLDN16 (claudin 16)
- DHODH (dihydroorotate dehydrogenase (quinone))
- ERP44 (endoplasmic reticulum protein 44)
- KDM5A (lysine demethylase 5A)
- NT5DC1 (5'-nucleotidase domain containing 1)
- PAK5 (p21 (RAC1) activated kinase 5)
- RPAP2 (RNA polymerase II associated protein 2)
- SLC25A44 (solute carrier family 25 member 44)
- SLC35B3 (solute carrier family 35 member B3)
- SOWAHA (sosondowah ankyrin repeat domain family member A)
- ZNF429 (zinc finger protein 429)

Weak evidence from HITS-CLIP, PMID 27418678 (5):
- B3GAT2 (beta-1,3-glucuronyltransferase 2)
- FGF23 (fibroblast growth factor 23)
- MYO18A (myosin XVIIIA)
- SON (SON DNA and RNA binding protein)
- ZNF395 (zinc finger protein 395)

Weak evidence from PAR-CLIP, HITS-CLIP, PMID 21572407 (4):
CDC5L, CRCP, HOOK1, WNK3

Weak evidence from PAR-CLIP, PMID 20371350 (35):
ANP32E BMI1 CDC50A CDCA8 CEBPB CLIP4 COASY COMMD3-BMI1 CREBZF CRK DCK FEN1 FLVCR1 GPBP1L1 GPR137B GRPEL2 HMGB2 HNRNPAB ITGB1 KHSRP LSM12 MPZL1 NFATC3 NHS NUS1
PAWR PLAGL2 REST RNF4 SERBP1 VDAC2 XPOT YTHDF1 YWHAQ ZWINT

Weak evidence from PAR-CLIP, PMID 21572407 (49):
ABHD5, SOX6, CAMLG, TRIAP1, PRRC1, NDRG1, WDR26, PTBP1, BCLAF1, KPNA1, MYLIP, MED21, YTHDC1, TSC22D2, BRIX1, HMGN2, DUSP3, PGK1, EGLN1, DR1, MAVS, SRSF10, FAM135A, SMOC1, SLC25A36,
SIX4, SLC5A3, EFCAB14, PPP6R3, CHEK2, WBP4, ZNF460, ZNF678, KATNAL1, RAB39B, ZCCHC2, RALGAPB, METTL8, DHX33, ZNF107, PCMTD1, CBY1, PNISR, PTPDC1, CHD1, RPL7L1, INTU, DNAJB4, PEX7

Weak evidence from PAR-CLIP, PMID 22012620 (26):
BTG1, TNRC6A, MAP4K5, PRKAR1A, YWHAE, PANX1, LRATD2, JMJD1C, TWF1, DPYSL2, CD2AP, SAR1B, CCNB1, HMBOX1, STX7, RBM4B, GPR176, PYGO1, TRPS1, SALL3, TMEM131L, FCHO2, AGO2, ELL2, IFT54,
MCMBP

Weak evidence from PAR-CLIP, PMID 22100165 (23):
MARCHF4 CRYBG3 HHLA2 ANKRD26 TM6SF1 GMFB GEMIN6 RPS6KA5 ZNF236 FAM120AOS SYNJ2BP RLN2 NDST4 ZFAND4 PFKFB2 SSU72 VSNL1 ZNF257 KIF1B ATAD2 NECTIN3 ITGA2 PTCHD1

Weak evidence from PAR-CLIP, PMID 22291592 (1):
GPR26

Weak evidence from PAR-CLIP, PMID 23446348 (32):
MORF4L1 E2F7 SUB1 E2F3 SF3B3 FOXN2 KBTBD8 ARPP19 TM9SF3 CAMSAP2 SAR1A LRRC55 ZNRF2 WTAP NUP42 CEP104 ZNF154 DCLRE1C ID2 SENP3 ACTB DDIT4 PSAT1 MTHFD2 SINHCAF
NABP1 CDCA4 PEX5L GRM5 FNBP1L DONSON TRA2B

Weak evidence from PAR-CLIP, PMID 23592263 (24):
ANKEF1 ARPC5 ATP6V0B BBX CASP3 DDB1 EFNA2 H3-3A IPMK L2HGDH MTCH1 MTMR6 MTUS1 PEG10 PPIL4 PPP1R15B REL RHOB RNLS RRAS2 SKI SNRNP27 STAT3 ZFYVE21

Weak evidence from PAR-CLIP, PMID 23708386 (1):
- ZNF99 (zinc finger protein 99)

Weak evidence from PAR-CLIP, PMID 24398324 (15):
- CLIP1 (CAP-Gly domain containing linker protein 1)
- DDX3X (DEAD-box helicase 3 X-linked)
- IGF1R (insulin like growth factor 1 receptor)
- PTBP2 (polypyrimidine tract binding protein 2)
- RBFOX2 (RNA binding fox-1 homolog 2)
- SECISBP2L (SECIS binding protein 2 like)
- SEMA4C (semaphorin 4C)
- SLC12A5 (solute carrier family 12 member 5)
- SMG1 (SMG1 nonsense mediated mRNA decay associated PI3K related kinase)
- SUCO (SUN domain containing ossification factor)
- SVOP (SV2 related protein)
- TRIM37 (tripartite motif containing 37)
- UBE2D1 (ubiquitin conjugating enzyme E2 D1)
- XPO4 (exportin 4)
- ZNF12 (zinc finger protein 12)

Weak evidence from PAR-CLIP, PMID 26701625 (4):
- PRRC2B (proline rich coiled-coil 2B)
- PRR14L (proline rich 14 like)
- LRRC59 (leucine rich repeat containing 59)
- TMEM68 (transmembrane protein 68)

Weak evidence from PAR-CLIP, PMID 27292025 (4):
- NDNF (neuron derived neurotrophic factor)
- SAMD12 (sterile alpha motif domain containing 12)
- SLC45A4 (solute carrier family 45 member 4)
- TTYH2 (tweety family member 2)
